hydroxyphenylpyruvate reductase
Rhea reaction RHEA:57704

Enzyme classification: EC 1.1.1.237, hydroxyphenylpyruvate reductase
Equation: (2R)-3-(3,4-dihydroxyphenyl)lactate + NADP(+) = 3-(3,4-dihydroxyphenyl)pyruvate + NADPH + H(+)
Left side:
- (2R)-3-(3,4-dihydroxyphenyl)lactate: CHEBI:71492; formula C9H9O5, charge -1; SMILES O=C([O-])[C@H](O)Cc1ccc(O)c(O)c1
- NADP(+) [NADP(3−)]: CHEBI:58349; formula C21H25N7O17P3, charge -3; SMILES NC(=O)c1ccc[n+]([C@@H]2O[C@H](COP(=O)([O-])OP(=O)([O-])OC[C@H]3O[C@@H](n4cnc5c(N)ncnc54)[C@H](OP(=O)([O-])[O-])[C@@H]3O)[C@@H](O)[C@H]2O)c1
Right side:
- 3-(3,4-dihydroxyphenyl)pyruvate [3,4-dihydroxyphenylpyruvate]: CHEBI:29055; formula C9H7O5, charge -1; SMILES O=C([O-])C(=O)Cc1ccc(O)c(O)c1
- NADPH [NADPH(4−)]: CHEBI:57783; formula C21H26N7O17P3, charge -4; SMILES NC(=O)C1=CN([C@@H]2O[C@H](COP(=O)([O-])OP(=O)([O-])OC[C@H]3O[C@@H](n4cnc5c(N)ncnc54)[C@H](OP(=O)([O-])[O-])[C@@H]3O)[C@@H](O)[C@H]2O)C=CC1
- H(+) [hydron]: CHEBI:15378; formula H, charge 1; SMILES [H+]
Reaction SMILES (left to right): O=C([O-])[C@H](O)CC1=CC=C(O)C(O)=C1.NC(=O)C1=CC=C[N+]([C@@H]2O[C@H](COP(=O)([O-])OP(=O)([O-])OC[C@H]3O[C@@H](N4C=NC5=C4N=CN=C5N)[C@H](OP(=O)([O-])[O-])[C@@H]3O)[C@@H](O)[C@H]2O)=C1>>O=C([O-])C(=O)CC1=CC(O)=C(O)C=C1.NC(=O)C1=CN([C@@H]2O[C@H](COP(=O)([O-])OP(=O)([O-])OC[C@H]3O[C@@H](N4C=NC5=C4N=CN=C5N)[C@H](OP(=O)([O-])[O-])[C@@H]3O)[C@@H](O)[C@H]2O)C=CC1.[H+]
Status: approved, chemically balanced.
Gene Ontology function: GO:0050578 (2R)-2-hydroxyacid dehydrogenase (NADP+) activity
Cross-references: EcoCyc RXN-7632; MetaCyc RXN-7632; KEGG R12252
Specific form of: a (2R)-2-hydroxycarboxylate + NADP(+) = a 2-oxocarboxylate + NADPH + H(+) (RHEA:35735)

Enzymes curated in Swiss-Prot (3 proteins, 3 organisms):
- Coleus scutellarioides (Coleus) (Plectranthus scutellarioides): HPPR, Hydroxyphenylpyruvate reductase (Q65CJ7; experimental; PMID:15284489)
- Escherichia coli (strain K12): hcxB, Hydroxycarboxylate dehydrogenase B (P30178; experimental; PMID:27941785)
- Escherichia coli O157:H7: hcxB, Hydroxycarboxylate dehydrogenase B (P58409; by similarity)

Literature: PMID:15284489, PMID:20445235, PMID:27941785, PMID:25918800
